One subsystem of OptFlux repository model iBif452, a genome-scale metabolic model of an organism that the file does not name: 3 reactions and 3 genes.

reaction | equation | compartment | EC | gene rule | PMID
xylose isomerase | D-Xylose_C5H10O5 ⇌ D-Xylulose_C5H10O5 | cytosol | 5.3.1.5 | BIFADO_00684 | -
xylulokinase | ATP_C10H16N5O13P3 + D-Xylulose_C5H10O5 → ADP_C10H15N5O10P2 + H+ + D-Xylulose 5-phosphate_C5H11O8P | cytosol | 2.7.1.17 | BIFADO_00699 | -
D-xylulose reductase | H+ + NADH_C21H29N7O14P2 + D-Xylulose_C5H10O5 ⇌ NAD+_C21H27N7O14P2 + Xylitol_C5H12O5 | cytosol | 1.1.1.9 | BIFADO_00566 | -

Subsystem: D-xylose